allosamidin
Mus musculus, Comparative Toxicogenomics Database, MeSH C054851

Allosamidin results in decreased activity of protein:
- Chit1 (PMID 16005164)
